(S)-reticuline biosynthesis II (MetaCyc pathway; reactions matched in BKMS-react)

- tyrosine decarboxylase (EC 4.1.1.25) [Arabidopsis thaliana TYRDC]; aromatic-L-amino-acid decarboxylase (EC 4.1.1.28) [Homo sapiens DDC; Mus musculus Ddc]: L-tyrosine = tyramine + CO2
   note: natural substrates
   ids: KEGG R00736; MetaCyc TYROSINE-DECARBOXYLASE-RXN; SABIO-RK 1099; BRENDA BR286
- no enzyme assigned; catechol oxidase (EC 1.10.3.1); L-tyrosine peroxygenase (EC 1.11.2.6); tyrosinase (EC 1.14.18.1) [Homo sapiens TYR; Mus musculus Tyr]: L-tyrosine + H2O2 = L-dopa + H2O
   note: natural substrates
   ids: KEGG R00031,R00731; MetaCyc RXN-21208,RXN-5861; SABIO-RK 1094,622; BRENDA BR50166,BR53064
- tryptophan transaminase (EC 2.6.1.27) [Arabidopsis thaliana ISS1, TAA1, TAR1, TAR2]; dihydroxyphenylalanine transaminase (EC 2.6.1.49); tyrosine transaminase (EC 2.6.1.5) [Homo sapiens TAT; Mus musculus Tat; Arabidopsis thaliana ISS1, TAT]: L-dopa + 2-oxoglutarate = 3,4-dihydroxyphenylpyruvate + L-glutamate
   note: natural substrates
   ids: KEGG R02077; MetaCyc 2.6.1.49-RXN; SABIO-RK 2087; BRENDA BR47392
- (S)-norcoclaurine synthase (EC 4.2.1.78); no enzyme assigned: 4-(2-aminoethyl)benzene-1,2-diol + 3,4-dihydroxyphenylacetaldehyde = (S)-norlaudanosoline + H2O
   note: multi-step reaction; natural substrates, multi-step reaction
   ids: KEGG R04084; MetaCyc RXN-9980; BRENDA BS2112
- tyrosine 3-monooxygenase (EC 1.14.16.2) [Homo sapiens TH; Mus musculus Th]: tyramine + tetrahydrobiopterin + O2 = dopamine + 4a-hydroxytetrahydrobiopterin
   note: This specific details of this reaction are not known |CITS: [15937106]|.; natural substrates
   ids: MetaCyc RXN-9978; BRENDA BS417733
- no enzyme assigned: H+ + 3-(3,4-dihydroxyphenyl)pyruvate = 3,4-dihydroxyphenylacetaldehyde + CO2
   note: natural substrates
   ids: MetaCyc RXN-9979
- no enzyme assigned: S-adenosyl-L-methionine + (S)-norlaudanosoline = H+ + (S)-reticuline + S-adenosyl-L-homocysteine
   note: This transformation is uncharacterized, and is the sum of several enzymatic transformations.; natural substrates
   ids: MetaCyc RXN-9981
Gene names in square brackets are Swiss-Prot proteins with that EC number.